# Lpcat1 (Lysophosphatidylcholine acyltransferase 1, Q1HAQ0), Rattus norvegicus

Lipid metabolism enzyme curated in SwissLipids (SLP:000000296). Curated reactions: 3.

1. 1-acyl-sn-glycero-3-phosphocholine + hexadecanoyl-CoA => CoA + 1-acyl-2-hexadecanoyl-sn-glycero-3-phosphocholine (RHEA:37804)
2. hexadecanoyl-CoA + 1-acyl-sn-glycero-3-phosphate => 1-acyl-2-hexadecanoyl-sn-glycero-3-phosphate + CoA (RHEA:33316)
3. hexadecanoyl-CoA + 1-acyl-sn-glycero-3-phospho-(1'-sn-glycerol) => 1-acyl-2-hexadecanoyl-sn-glycero-3-phospho-(1'-sn-glycerol) + CoA (RHEA:37808)